Terpenoid biosynthesis in Aspergillus brasiliensis (strain CBS 101740 / IMI 381727 / IBT 21946)

Class: Secondary metabolite biosynthesis

Member: Variediene synthase, gene AbVS, UniProt A0A1L9UKS1, EC 4.2.3.-, 2.5.1.29
  isopentenyl diphosphate + (2E,6E)-farnesyl diphosphate => (2E,6E,10E)-geranylgeranyl diphosphate + diphosphate [RHEA:17653] PMID:31476106
  (2E,6E,10E)-geranylgeranyl diphosphate => variediene + diphosphate [RHEA:78287] PMID:31476106
  Cofactors: Mg(2+)
  Evidence for the pathway: experimental (PMID:31476106)
